Regulog: LiuQ - Comamonadaceae
Species: Comamonadaceae
Database: RegPrecise 3
Biological process: Branched-chain amino acid degradation
Regulator family: TetR
Regulator type: Transcription factor
Regulation mode: repressor
Genomes: Leptothrix cholodnii SP-6 (6 genes); Methylibium petroleiphilum PM1 (6 genes)
Most common sites: ATGAGCTTTACTCAA, TTGAGTGATACTCAA, TTGAGTATCACTCAA, TTGAGTAAAGCTCAT, ATGAGTTTCACTCAA, TTGAGCTTTACTCAA

Regulated gene orthologs, most conserved first:
- liuQ (Predicted transcriptional regulator LiuQ of leucine degradation pathway, TetR family): 2 of 2 genomes (Lcho_2120, Mpe_A3361)
- liuA (Isovaleryl-CoA dehydrogenase (EC 1.3.99.10); Acyl-CoA dehydrogenase, short-chain specific (EC 1.3.99.2)): 2 of 2 genomes (Lcho_2119, Mpe_A3360)
- liuB (Methylcrotonyl-CoA carboxylase carboxyl transferase subunit (EC 6.4.1.4)): 2 of 2 genomes (Lcho_2118, Mpe_A3359)
- liuC (Methylglutaconyl-CoA hydratase (EC 4.2.1.18)): 2 of 2 genomes (Lcho_2117, Mpe_A3358)
- liuD (Methylcrotonyl-CoA carboxylase biotin-containing subunit (EC 6.4.1.4)): 2 of 2 genomes (Lcho_2116, Mpe_A3356)
- liuE (Hydroxymethylglutaryl-CoA lyase (EC 4.1.3.4)): 1 of 2 genomes (Lcho_2115)
